Pathway: 1,4-dihydroxy-2-naphthoate biosynthesis
Organism: Geobacillus stearothermophilus (Bacillus stearothermophilus)

Class: Quinol/quinone metabolism

Sub-pathway: 1,4-dihydroxy-2-naphthoate from chorismate
Step 4 of 7: o-succinylbenzoate synthase, gene menC, UniProt A0A0P0ZBS7, EC 4.2.1.113, 5.1.1.-
  (1R,6R)-6-hydroxy-2-succinyl-cyclohexa-2,4-diene-1-carboxylate = 2-succinylbenzoate + H2O [RHEA:10196]
  N-acetyl-D-methionine = N-acetyl-L-methionine [RHEA:59960] PMID:25875730
  Cofactors: a divalent metal cation
  Evidence for the pathway: by sequence model
